Relations of Homo sapiens OR6C4 in Comparative Toxicogenomics Database, through Pathway Commons
Pathway Commons computed the links between genes from records about chemicals. Many just mean that two genes share a chemical or a treatment in the cited papers.

OR6C4 is affected by CGP 52608 [PMID 28238834]; Resveratrol [PMID 23557933]; benzo[a]pyrene [PMID 27901495].
OR6C4 is in a complex with RORA.